Target: CD72
Organism: Homo sapiens
Identifier: P21854
Protein name: B-cell differentiation antigen CD72

Regulation collected from pathway and interaction resources:
- PTPN6 (Tyrosine-protein phosphatase non-receptor type 6) inhibits CD72 [HPRD, KEGG, NetPath, SIGNOR, SPIKE, Wang; PMID 15588985, 9590210, 9740800, 11356834, 16189514]
- SEMA4D (Semaphorin-4D) acts on CD72 [CellChatDB, CellPhoneDB, CellTalkDB, EMBRACE, Fantom5, HPRD, ICELLNET, Ramilowski2015, STRING, connectomeDB2020, iTALK; PMID 11114375, 12882840, 22325954, 29971044, 13]
- FCGR1A (High affinity immunoglobulin gamma Fc receptor I) acts on CD72 [Cellinker, Wojtowicz2020; PMID 32822567]
- FCGR2A (Low affinity immunoglobulin gamma Fc region receptor II-a) acts on CD72 [Cellinker, Wojtowicz2020; PMID 32822567]
- LYN (Tyrosine-protein kinase Lyn) acts on CD72 [InnateDB, iPTMnet; PMID 9590210]
- PAX5 (Paired box protein Pax-5) induces transcription of CD72 [ExTRI, Pavlidis2021; PMID 9794407]
- SPI1 (Transcription factor PU.1) induces transcription of CD72 [ExTRI, GEREDB, TFactS; PMID 9498769]
- Transcription factors without a cited paper, each regulates transcription of CD72: E2F1 [PAZAR, RegNetwork, TRED, DoRothEA confidence A]
- Binding partners, no direction known: BLNK [HPRD, SPIKE; PMID 10820378, 16189514]; GRB2 [HPRD, NetPath, SPIKE, Wang; PMID 10820378, 9740800, 10706702, 16189514]

Intercellular roles and location: adhesion, cell adhesion, cell surface, cell surface ligand, intracellular, ligand, plasma membrane, receptor, transmembrane, transmembrane predicted
NetPath pathways: B cell receptor (BCR)